IL-6 signal transduction and modes of the IL-6 receptor system
The Two-Faced Cytokine IL-6 in Host Defense and Diseases. Masashi Narazaki, et al. Int J Mol Sci. 2018 Nov;19(11):3528. PMC6274717, F2

IL-6 signal transduction and modes of the IL-6 receptor system. IL-6 binds to the IL-6 receptor (IL-6R). The IL-6/IL-6R complex is associated with gp130, resulting in a hexamer structure. Homodimerization of gp130 activates Janus kinase (JAK) and subsequently activates Signal transducer and activator of transcription 3 (STAT3), STAT1 and SH2 domain-containing protein-tyrosine phosphatase 2 (SHP2). STAT3 and STAT1 move into the nucleus and SHP-2 activates the Ras-MAP kinase pathway. STAT3 induces the negative feedback molecules suppressor of cytokine signaling 1 (SOCS1) and SOCS3. SOCS1 inhibits JAKs. SOCS3 inhibits the SHP2 pathway. STAT3 also induces Arid5a, which stabilizes Stat3 mRNA by binding to the Stat3 3′UTR. IL-6 signaling via membrane IL-6R or soluble IL-6R is called classic signaling or trans-signaling, respectively. When an IL-6R-expressing cell and a gp130-expressing cell are in close proximity, IL-6 is presented by between cells, a process called trans-presentation. IL-6 also activates gp130 in the endosomal compartment, endoplasmic reticulum (ER), or Golgi body through intracellular signaling. The red arrow indicates signal transduction.

Text mining of the figure suggests these Homo sapiens genes: SOCS1, STAT1, STAT3, SOCS3, ARID5A
